PRKAA1, protein kinase, AMP-activated, alpha 1 catalytic subunit (Homo sapiens)
============================================================

Lipid-related gene in the LIPID MAPS Proteome Database (LMP001886). Gene ID 5562. UniProt Q13131.

Synonyms: AMPK; AMPKa1
Map Location: 5p12
EC Number: 2.7.11.1
Summary: The protein encoded by this gene belongs to the ser/thr protein kinase family. It is the catalytic subunit of the 5'-prime-AMP-activated protein kinase (AMPK). AMPK is a cellular energy sensor conserved in all eukaryotic cells. The kinase activity of AMPK is activated by the stimuli that increase the cellular AMP/ATP ratio. AMPK regulates the activities of a number of key metabolic enzymes through phosphorylation. It protects cells from stresses that cause ATP depletion by switching off ATP-consuming biosynthetic pathways. Alternatively spliced transcript variants encoding distinct isoforms have been observed. [provided by RefSeq, Jul 2008]
Catalytic Activity: ATP + [acetyl-CoA carboxylase] = ADP + [acetyl-CoA carboxylase] phosphate.
Catalytic Activity: ATP + a protein = ADP + a phosphoprotein.
Catalytic Activity: ATP + [hydroxymethylglutaryl-CoA reductase (NADPH)] = ADP + [hydroxymethylglutaryl-CoA reductase (NADPH)] phosphate.
Catalytic Activity: ATP + [tau protein] = ADP + [tau protein] phosphate.
Cofactor: Name=Mg(2+); Xref=ChEBI
Enzyme Regulation: Activated by phosphorylation on Thr-183. Binding of AMP to non-catalytic gamma subunit (PRKAG1, PRKAG2 or PRKAG3) results in allosteric activation, inducing phosphorylation on Thr-183. AMP-binding to gamma subunit also sustains activity by preventing dephosphorylation of Thr-183. ADP also stimulates Thr- 183 phosphorylation, without stimulating already phosphorylated AMPK. ATP promotes dephosphorylation of Thr-183, rendering the enzyme inactive. Under physiological conditions AMPK mainly exists in its inactive form in complex with ATP, which is much more abundant than AMP. AMPK is activated by antihyperglycemic drug metformin, a drug prescribed to patients with type 2 diabetes: in vivo, metformin seems to mainly inhibit liver gluconeogenesis. However, metformin can be used to activate AMPK in muscle and other cells in culture or ex vivo (PubMed:11602624). Selectively inhibited by compound C (6-[4-(2-Piperidin-1-yl-ethoxy)-phenyl)]- 3-pyridin-4-yl-pyyrazolo[1,5-a] pyrimidine. Activated by resveratrol, a natural polyphenol present in red wine, and S17834, a synthetic polyphenol. {ECO
Function: Catalytic subunit of AMP-activated protein kinase (AMPK), an energy sensor protein kinase that plays a key role in regulating cellular energy metabolism. In response to reduction of intracellular ATP levels, AMPK activates energy-producing pathways and inhibits energy-consuming processes: inhibits protein, carbohydrate and lipid biosynthesis, as well as cell growth and proliferation. AMPK acts via direct phosphorylation of metabolic enzymes, and by longer-term effects via phosphorylation of transcription regulators. Also acts as a regulator of cellular polarity by remodeling the actin cytoskeleton; probably by indirectly activating myosin. Regulates lipid synthesis by phosphorylating and inactivating lipid metabolic enzymes such as ACACA, ACACB, GYS1, HMGCR and LIPE; regulates fatty acid and cholesterol synthesis by phosphorylating acetyl-CoA carboxylase (ACACA and ACACB) and hormone-sensitive lipase (LIPE) enzymes, respectively. Regulates insulin-signaling and glycolysis by phosphorylating IRS1, PFKFB2 and PFKFB3. AMPK stimulates glucose uptake in muscle by increasing the translocation of the glucose transporter SLC2A4/GLUT4 to the plasma membrane, possibly by mediating phosphorylation of TBC1D4/AS160. Regulates transcription and chromatin structure by phosphorylating transcription regulators involved in energy metabolism such as CRTC2/TORC2, FOXO3, histone H2B, HDAC5, MEF2C, MLXIPL/ChREBP, EP300, HNF4A, p53/TP53, SREBF1, SREBF2 and PPARGC1A. Acts as a key regulator of glucose homeostasis in liver by phosphorylating CRTC2/TORC2, leading to CRTC2/TORC2 sequestration in the cytoplasm. In response to stress, phosphorylates 'Ser-36' of histone H2B (H2BS36ph), leading to promote transcription. Acts as a key regulator of cell growth and proliferation by phosphorylating TSC2, RPTOR and ATG1/ULK1: in response to nutrient limitation, negatively regulates the mTORC1 complex by phosphorylating RPTOR component of the mTORC1 complex and by phosphorylating and activating TSC2. In response to nutrient limitation, promotes autophagy by phosphorylating and activating ATG1/ULK1. AMPK also acts as a regulator of circadian rhythm by mediating phosphorylation of CRY1, leading to destabilize it. May regulate the Wnt signaling pathway by phosphorylating CTNNB1, leading to stabilize it. Also has tau-protein kinase activity: in response to amyloid beta A4 protein (APP) exposure, activated by CAMKK2, leading to phosphorylation of MAPT/TAU; however the relevance of such data remains unclear in vivo. Also phosphorylates CFTR, EEF2K, KLC1, NOS3 and SLC12A1. {ECO
Ptm: Phosphorylated at Thr-183 by STK11/LKB1 in complex with STE20-related adapter-alpha (STRADA) pseudo kinase and CAB39. Also phosphorylated at Thr-183 by CAMKK2; triggered by a rise in intracellular calcium ions, without detectable changes in the AMP/ATP ratio. CAMKK1 can also phosphorylate Thr-183, but at a much lower level. Dephosphorylated by protein phosphatase 2A and 2C (PP2A and PP2C). Phosphorylated by ULK1 and ULK2; leading to negatively regulate AMPK activity and suggesting the existence of a regulatory feedback loop between ULK1, ULK2 and AMPK. Dephosphorylated by PPM1A and PPM1B. {ECO
Ptm: Ubiquitinated.
Similarity: Belongs to the protein kinase superfamily. CAMK Ser/Thr protein kinase family. SNF1 subfamily.
Similarity: Contains 1 protein kinase domain.
Subcellular Location: Cytoplasm . Nucleus . Note=In response to stress, recruited by p53/TP53 to specific promoters.
Subunit: AMPK is a heterotrimer of an alpha catalytic subunit (PRKAA1 or PRKAA2), a beta (PRKAB1 or PRKAB2) and a gamma non- catalytic subunits (PRKAG1, PRKAG2 or PRKAG3). Interacts with FNIP1 and FNIP2. {ECO
KEGG pathways: AMPK signaling pathway; FoxO signaling pathway; Non-alcoholic fatty liver disease (NAFLD); Oxytocin signaling pathway
GO function: [acetyl-CoA carboxylase] kinase activity (IEA); AMP-activated protein kinase activity (IDA); ATP binding (IEA); cAMP-dependent protein kinase activity (NAS); chromatin binding (ISS); histone serine kinase activity (ISS); [hydroxymethylglutaryl-CoA reductase (NADPH)] kinase activity (IEA); metal ion binding (IEA); protein kinase activity (IDA); tau-protein kinase activity (IEA)
GO process: activation of MAPK activity (NAS); autophagy (IEA); cell cycle arrest (TAS); cellular response to ethanol (IEA); cellular response to glucose starvation (ISS); cellular response to hydrogen peroxide (IEA); cellular response to hypoxia (IEA); cellular response to nutrient levels (ISS); cholesterol biosynthetic process (IEA); cold acclimation (IEA); fatty acid biosynthetic process (IEA); fatty acid homeostasis (ISS); fatty acid oxidation (IEA); glucose homeostasis (ISS); glucose metabolic process (IEA); insulin receptor signaling pathway (TAS); lipid biosynthetic process (ISS); negative regulation of apoptotic process (ISS); negative regulation of glucose import in response to insulin stimulus (IEA); negative regulation of glucosylceramide biosynthetic process (NAS); negative regulation of lipid catabolic process (ISS); negative regulation of TOR signaling (ISS); positive regulation of autophagy (ISS); positive regulation of cell proliferation (IEA); positive regulation of cholesterol biosynthetic process (NAS); positive regulation of gene expression (IDA); positive regulation of glycolytic process (ISS); protein heterooligomerization (IEA); protein phosphorylation (IDA); regulation of circadian rhythm (ISS); regulation of energy homeostasis (ISS); regulation of transcription, DNA-templated (IEA); regulation of vesicle-mediated transport (IEA); response to activity (IEA); response to caffeine (IEA); response to camptothecin (IEA); response to gamma radiation (ISS); response to hypoxia (NAS); response to UV (IEA); rhythmic process (IEA); signal transduction (TAS); transcription, DNA-templated (IEA); Wnt signaling pathway (IEA)
GO component: AMP-activated protein kinase complex (ISS); apical plasma membrane (IEA); cytoplasm (IDA); cytosol (TAS); intracellular (IC); nucleus (ISS)
Domains: 5'-AMP-activated protein kinase catalytic subunit alpha-1; KA1 domain/Ssp2 C-terminal domain; Protein kinase domain; Protein kinase, ATP binding site; Protein kinase-like domain; Serine/threonine-protein kinase, active site; Serine/threonine/dual specificity protein kinase, catalytic domain